glucagon
KEGG ortholog K05259
Symbol: GCG

Pathways:
cAMP signaling pathway (map04024)
Neuroactive ligand-receptor interaction (map04080)
Hormone signaling (map04081)
Thermogenesis (map04714)
Insulin secretion (map04911)
Glucagon signaling pathway (map04922)

Functional classification:
KEGG Orthology (KO) > Brite Hierarchies > Protein families: signaling and cellular processes > Cytokines and neuropeptides
Cytokines and neuropeptides > Neuropeptides > GPCR binding

Genes in model organisms:
Homo sapiens (human): GCG
Mus musculus (house mouse): Gcg
Rattus norvegicus (rat): Gcg
Danio rerio (zebrafish): gcgb

Cross-references:
GO: 0031769

References:
Yabe D and Seino Y. Two incretin hormones GLP-1 and GIP: comparison of their actions in insulin secretion and beta cell preservation. Prog Biophys Mol Biol 107:248-56 (2011) doi:10.1016/j.pbiomolbio.2011.07.010
Drucker DJ and Asa S. Glucagon gene expression in vertebrate brain. J Biol Chem 263:13475-8 (1988) PMID:2901414
